D-serine degradation

Source: MetaCyc pathway diagram

Processes:
1. D-serine => 2-aminoprop-2-enoate + H2O
   catalysed by: serine racemase
2. 2-aminoprop-2-enoate => 2-iminopropanoate
3. H2O + 2-iminopropanoate => ammonium + pyruvate
   catalysed by: RidA

Identifier: PWY0-1535
